Pathway figure: CD38 on Multiple Myeloma and NK Cells by Monoclonal Antibodies
Paper: Regulation of CD38 on Multiple Myeloma and NK Cells by Monoclonal Antibodies. Hao-Tian Wu, et al. Int J Biol Sci. 2022;18(5):1974-1988. PMC8935232, F1
Candidate Mus musculus genes, from OCR of the figure and alias matching: Cd38, Tol1, Ado

Caption: Schematic representation of CD38 in promoting MM proliferation and preventing MM death. CD38 directs the cyclization of extracellular NAD+ to intracellular cADPR (or ADPR) and triggers Ca2+ release to cytoplasm in MM cells. Intracellular CD38 contributes to a low level of NAD+ in cytoplasm. The high level of Ca2+ supports membrane invagination, cytoskeleton remodeling, and metabolic alteration. The high Ca2+ level in cytoplasm with mitochondria dysfunction and the low intracellular NAD+ level both leads to the Warburg effect. Besides, CD38 can protect MM cells from apoptosis caused by a miRNA, miR-26a. CD38 is also one of the three ectoenzymes in the CD38/CD203a/CD73 pathway that produces ADO, which not only regulates immune response in hypoxic conditions but also suppresses the antitumor immune response by recruiting MDSCs and Treg cells, inhibiting the activity of T effector cells and thus favoring tumor progression.
